# TGIF2LY
Organism: Homo sapiens
Identifier: Q8IUE0
Protein name: Homeobox protein TGIF2LY

Regulation collected from pathway and interaction resources:
1. Binding partners, no direction known: NAB2 [HuRI, IntAct; PMID 25416956, 32296183]

Intercellular roles and location: intracellular